# ROBO2
Type: protein
Organism: Homo sapiens
Identifier: Q9HCK4
Protein name: Roundabout homolog 2

Curated causal relations that act on it:
- SLIT2 (Slit homolog 2 protein) up-regulates the activity of ROBO2 by binding.
  Evidence (PMID 16226035; in vitro): This observation suggests that Slit2 may require the Robo2 and Robo3 receptors in this process . Slit2 causes the miRNA miR-182 to release cofilin1 mRNA, potentiating cofilin1 local translation and resulting in growth cone collapse. The use of morpholinos or RNAi to knockdown robo2 and robo3 in X. laevis RGCs, would be useful to further confirm that Robo2 and Robo3 are the receptors involved in Slit2-dependent cofilin1 translation.